A logical model

H, mTORC1}; level 1 if active inputs are exactly {E2F1, ERK, JUN, NF_kB, SHH, AR_ERG}; level 1 if active inputs are exactly {E2F1, ERK, JUN, NF_kB, SHH, AR_ERG, mTORC1}; level 1 if active inputs are exactly {E2F1, ERK, JUN, NF_kB, SHH, TCF}; level 1 if active inputs are exactly {E2F1, ERK, JUN, NF_kB, SHH, TCF, mTORC1}; level 1 if active inputs are exactly {E2F1, ERK, JUN, NF_kB, SHH, TCF, AR_ERG}; level 1 if active inputs are exactly {E2F1, ERK, JUN, NF_kB, SHH, TCF, AR_ERG, mTORC1}; level 1 if active inputs are exactly {E2F1, ERK, JUN, NF_kB, p38}; level 1 if active inputs are exactly {E2F1, ERK, JUN, NF_kB, p38, mTORC1}; level 1 if active inputs are exactly {E2F1, ERK, JUN, NF_kB, p38, AR_ERG}; level 1 if active inputs are exactly {E2F1, ERK, JUN, NF_kB, p38, AR_ERG, mTORC1}; level 1 if active inputs are exactly {E2F1, ERK, JUN, NF_kB, p38, TCF}; level 1 if active inputs are exactly {E2F1, ERK, JUN, NF_kB, p38, TCF, mTORC1}; level 1 if active inputs are exactly {E2F1, ERK, JUN, NF_kB, p38, TCF, AR_ERG}; level 1 if active inputs are exactly {E2F1, ERK, JUN, NF_kB, p38, TCF, AR_ERG, mTORC1}; level 1 if active inputs are exactly {E2F1, ERK, JUN, NF_kB, p38, SHH}; level 1 if active inputs are exactly {E2F1, ERK, JUN, NF_kB, p38, SHH, mTORC1}; level 1 if active inputs are exactly {E2F1, ERK, JUN, NF_kB, p38, SHH, AR_ERG}; level 1 if active inputs are exactly {E2F1, ERK, JUN, NF_kB, p38, SHH, AR_ERG, mTORC1}; level 1 if active inputs are exactly {E2F1, ERK, JUN, NF_kB, p38, SHH, TCF}; level 1 if active inputs are exactly {E2F1, ERK, JUN, NF_kB, p38, SHH, TCF, mTORC1}; level 1 if active inputs are exactly {E2F1, ERK, JUN, NF_kB, p38, SHH, TCF, AR_ERG}; level 1 if active inputs are exactly {E2F1, ERK, JUN, NF_kB, p38, SHH, TCF, AR_ERG, mTORC1}; level 1 if active inputs are exactly {E2F1, ERK, JUN, GLI}; level 1 if active inputs are exactly {E2F1, ERK, JUN, GLI, mTORC1}; level 1 if active inputs are exactly {E2F1, ERK, JUN, GLI, AR_ERG}; level 1 if active inputs are exactly {E2F1, ERK, JUN, GLI, AR_ERG, mTORC1}; level 1 if active inputs are exactly {E2F1, ERK, JUN, GLI, TCF}; level 1 if active inputs are exactly {E2F1, ERK, JUN, GLI, TCF, mTORC1}; level 1 if active inputs are exactly {E2F1, ERK, JUN, GLI, TCF, AR_ERG}; level 1 if active inputs are exactly {E2F1, ERK, JUN, GLI, TCF, AR_ERG, mTORC1}; level 1 if active inputs are exactly {E2F1, ERK, JUN, GLI, SHH}; level 1 if active inputs are exactly {E2F1, ERK, JUN, GLI, SHH, mTORC1}; level 1 if active inputs are exactly {E2F1, ERK, JUN, GLI, SHH, AR_ERG}; level 1 if active inputs are exactly {E2F1, ERK, JUN, GLI, SHH, AR_ERG, mTORC1}; level 1 if active inputs are exactly {E2F1, ERK, JUN, GLI, SHH, TCF}; level 1 if active inputs are exactly {E2F1, ERK, JUN, GLI, SHH, TCF, mTORC1}; level 1 if active inputs are exactly {E2F1, ERK, JUN, GLI, SHH, TCF, AR_ERG}; level 1 if active inputs are exactly {E2F1, ERK, JUN, GLI, SHH, TCF, AR_ERG, mTORC1}; level 1 if active inputs are exactly {E2F1, ERK, JUN, GLI, p38}; level 1 if active inputs are exactly {E2F1, ERK, JUN, GLI, p38, mTORC1}; level 1 if active inputs are exactly {E2F1, ERK, JUN, GLI, p38, AR_ERG}; level 1 if active inputs are exactly {E2F1, ERK, JUN, GLI, p38, AR_ERG, mTORC1}; level 1 if active inputs are exactly {E2F1, ERK, JUN, GLI, p38, TCF}; level 1 if active inputs are exactly {E2F1, ERK, JUN, GLI, p38, TCF, mTORC1}; level 1 if active inputs are exactly {E2F1, ERK, JUN, GLI, p38, TCF, AR_ERG}; level 1 if active inputs are exactly {E2F1, ERK, JUN, GLI, p38, TCF, AR_ERG, mTORC1}; level 1 if active inputs are exactly {E2F1, ERK, JUN, GLI, p38, SHH}; level 1 if active inputs are exactly {E2F1, ERK, JUN, GLI, p38, SHH, mTORC1}; level 1 if active inputs are exactly {E2F1, ERK, JUN, GLI, p38, SHH, AR_ERG}; level 1 if active inputs are exactly {E2F1, ERK, JUN, GLI, p38, SHH, AR_ERG, mTORC1}; level 1 if active inputs are exactly {E2F1, ERK, JUN, GLI, p38, SHH, TCF}; level 1 if active inputs are exactly {E2F1, ERK, JUN, GLI, p38, SHH, TCF, mTORC1}; level 1 if active inputs are exactly {E2F1, ERK, JUN, GLI, p38, SHH, TCF, AR_ERG}; level 1 if active inputs are exactly {E2F1, ERK, JUN, GLI, p38, SHH, TCF, AR_ERG, mTORC1}; level 1 if active inputs are exactly {E2F1, ERK, JUN, GLI, NF_kB}; level 1 if active inputs are exactly {E2F1, ERK, JUN, GLI, NF_kB, mTORC1}; level 1 if active inputs are exactly {E2F1, ERK, JUN, GLI, NF_kB, AR_ERG}; level 1 if active inputs are exactly {E2F1, ERK, JUN, GLI, NF_kB, AR_ERG, mTORC1}; level 1 if active inputs are exactly {E2F1, ERK, JUN, GLI, NF_kB, TCF}; level 1 if active inputs are exactly {E2F1, ERK, JUN, GLI, NF_kB, TCF, mTORC1}; level 1 if active inputs are exactly {E2F1, ERK, JUN, GLI, NF_kB, TCF, AR_ERG}; level 1 if active inputs are exactly {E2F1, ERK, JUN, GLI, NF_kB, TCF, AR_ERG, mTORC1}; level 1 if active inputs are exactly {E2F1, ERK, JUN, GLI, NF_kB, SHH}; level 1 if active inputs are exactly {E2F1, ERK, JUN, GLI, NF_kB, SHH, mTORC1}; level 1 if active inputs are exactly {E2F1, ERK, JUN, GLI, NF_kB, SHH, AR_ERG}; level 1 if active inputs are exactly {E2F1, ERK, JUN, GLI, NF_kB, SHH, AR_ERG, mTORC1}; level 1 if active inputs are exactly {E2F1, ERK, JUN, GLI, NF_kB, SHH, TCF}; level 1 if active inputs are exactly {E2F1, ERK, JUN, GLI, NF_kB, SHH, TCF, mTORC1}; level 1 if active inputs are exactly {E2F1, ERK, JUN, GLI, NF_kB, SHH, TCF, AR_ERG}; level 1 if active inputs are exactly {E2F1, ERK, JUN, GLI, NF_kB, SHH, TCF, AR_ERG, mTORC1}; level 1 if active inputs are exactly {E2F1, ERK, JUN, GLI, NF_kB, p38}; level 1 if active inputs are exactly {E2F1, ERK, JUN, GLI, NF_kB, p38, mTORC1}; level 1 if active inputs are exactly {E2F1, ERK, JUN, GLI, NF_kB, p38, AR_ERG}; level 1 if active inputs are exactly {E2F1, ERK, JUN, GLI, NF_kB, p38, AR_ERG, mTORC1}; level 1 if active inputs are exactly {E2F1, ERK, JUN, GLI, NF_kB, p38, TCF}; level 1 if active inputs are exactly {E2F1, ERK, JUN, GLI, NF_kB, p38, TCF, mTORC1}; level 1 if active inputs are exactly {E2F1, ERK, JUN, GLI, NF_kB, p38, TCF, AR_ERG}; level 1 if active inputs are exactly {E2F1, ERK, JUN, GLI, NF_kB, p38, TCF, AR_ERG, mTORC1}; level 1 if active inputs are exactly {E2F1, ERK, JUN, GLI, NF_kB, p38, SHH}; level 1 if active inputs are exactly {E2F1, ERK, JUN, GLI, NF_kB, p38, SHH, mTORC1}; level 1 if active inputs are exactly {E2F1, ERK, JUN, GLI, NF_kB, p38, SHH, AR_ERG}; level 1 if active inputs are exactly {E2F1, ERK, JUN, GLI, NF_kB, p38, SHH, AR_ERG, mTORC1}; level 1 if active inputs are exactly {E2F1, ERK, JUN, GLI, NF_kB, p38, SHH, TCF}; level 1 if active inputs are exactly {E2F1, ERK, JUN, GLI, NF_kB, p38, SHH, TCF, mTORC1}; level 1 if active inputs are exactly {E2F1, ERK, JUN, GLI, NF_kB, p38, SHH, TCF, AR_ERG}; level 1 if active inputs are exactly {E2F1, ERK, JUN, GLI, NF_kB, p38, SHH, TCF, AR_ERG, mTORC1}; level 1 if active inputs are exactly {E2F1, ERK, FOS}; level 1 if active inputs are exactly {E2F1, ERK, FOS, mTORC1}; level 1 if active inputs are exactly {E2F1, ERK, FOS, AR_ERG}; level 1 if active inputs are exactly {E2F1, ERK, FOS, AR_ERG, mTORC1}; level 1 if active inputs are exactly {E2F1, ERK, FOS, TCF}; level 1 if active inputs are exactly {E2F1, ERK, FOS, TCF, mTORC1}; level 1 if active inputs are exactly {E2F1, ERK, FOS, TCF, AR_ERG}; level 1 if active inputs are exactly {E2F1, ERK, FOS, TCF, AR_ERG, mTORC1}; level 1 if active inputs are exactly {E2F1, ERK, FOS, SHH}; level 1 if active inputs are exactly {E2F1, ERK, FOS, SHH, mTORC1}; level 1 if active inputs are exactly {E2F1, ERK, FOS, SHH, AR_ERG}; level 1 if active inputs are exactly {E2F1, ERK, FOS, SHH, AR_ERG, mTORC1}; level 1 if active inputs are exactly {E2F1, ERK, FOS, SHH, TCF}; level 1 if active inputs are exactly {E2F1, ERK, FOS, SHH, TCF, mTORC1}; level 1 if active inputs are exactly {E2F1, ERK, FOS, SHH, TCF, AR_ERG}; level 1 if active inputs are exactly {E2F1, ERK, FOS, SHH, TCF, AR_ERG, mTORC1}; level 1 if active inputs are exactly {E2F1, ERK, FOS, p38}; level 1 if active inputs are exactly {E2F1, ERK, FOS, p38, mTORC1}; level 1 if active inputs are exactly {E2F1, ERK, FOS, p38, AR_ERG}; level 1 if active inputs are exactly {E2F1, ERK, FOS, p38, AR_ERG, mTORC1}; level 1 if active inputs are exactly {E2F1, ERK, FOS, p38, TCF}; level 1 if active inputs are exactly {E2F1, ERK, FOS, p38, TCF, mTORC1}; level 1 if active inputs are exactly {E2F1, ERK, FOS, p38, TCF, AR_ERG}; level 1 if active inputs are exactly {E2F1, ERK, FOS, p38, TCF, AR_ERG, mTORC1}; level 1 if active inputs are exactly {E2F1, ERK, FOS, p38, SHH}; level 1 if active inputs are exactly {E2F1, ERK, FOS, p38, SHH, mTORC1}; level 1 if active inputs are exactly {E2F1, ERK, FOS, p38, SHH, AR_ERG}; level 1 if active inputs are exactly {E2F1, ERK, FOS, p38, SHH, AR_ERG, mTORC1}; level 1 if active inputs are exactly {E2F1, ERK, FOS, p38, SHH, TCF}; level 1 if active inputs are exactly {E2F1, ERK, FOS, p38, SHH, TCF, mTORC1}; level 1 if active inputs are exactly {E2F1, ERK, FOS, p38, SHH, TCF, AR_ERG}; level 1 if active inputs are exactly {E2F1, ERK, FOS, p38, SHH, TCF, AR_ERG, mTORC1}; level 1 if active inputs are exactly {E2F1, ERK, FOS, NF_kB}; level 1 if active inputs are exactly {E2F1, ERK, FOS, NF_kB, mTORC1}; level 1 if active inputs are exactly {E2F1, ERK, FOS, NF_kB, AR_ERG}; level 1 if active inputs are exactly {E2F1, ERK, FOS, NF_kB, AR_ERG, mTORC1}; level 1 if active inputs are exactly {E2F1, ERK, FOS, NF_kB, TCF}; level 1 if active inputs are exactly {E2F1, ERK, FOS, NF_kB, TCF, mTORC1}; level 1 if active inputs are exactly {E2F1, ERK, FOS, NF_kB, TCF, AR_ERG}; level 1 if active inputs are exactly {E2F1, ERK, FOS, NF_kB, TCF, AR_ERG, mTORC1}; level 1 if active inputs are exactly {E2F1, ERK, FOS, NF_kB, SHH}; level 1 if active inputs are exactly {E2F1, ERK, FOS, NF_kB, SHH, mTORC1}; level 1 if active inputs are exactly {E2F1, ERK, FOS, NF_kB, SHH, AR_ERG}; level 1 if active inputs are exactly {E2F1, ERK, FOS, NF_kB, SHH, AR_ERG, mTORC1}; level 1 if active inputs are exactly {E2F1, ERK, FOS, NF_kB, SHH, TCF}; level 1 if active inputs are exactly {E2F1, ERK, FOS, NF_kB, SHH, TCF, mTORC1}; level 1 if active inputs are exactly {E2F1, ERK, FOS, NF_kB, SHH, TCF, AR_ERG}; level 1 if active inputs are exactly {E2F1, ERK, FOS, NF_kB, SHH, TCF, AR_ERG, mTORC1}; level 1 if active inputs are exactly {E2F1, ERK, FOS, NF_kB, p38}; level 1 if active inputs are exactly {E2F1, ERK, FOS, NF_kB, p38, mTORC1}; level 1 if active inputs are exactly {E2F1, ERK, FOS, NF_kB, p38, AR_ERG}; level 1 if active inputs are exactly {E2F1, ERK, FOS, NF_kB, p38, AR_ERG, mTORC1}; level 1 if active inputs are exactly {E2F1, ERK, FOS, NF_kB, p38, TCF}; level 1 if active inputs are exactly {E2F1, ERK, FOS, NF_kB, p38, TCF, mTORC1}; level 1 if active inputs are exactly {E2F1, ERK, FOS, NF_kB, p38, TCF, AR_ERG}; level 1 if active inputs are exactly {E2F1, ERK, FOS, NF_kB, p38, TCF, AR_ERG, mTORC1}; level 1 if active inputs are exactly {E2F1, ERK, FOS, NF_kB, p38, SHH}; level 1 if active inputs are exactly {E2F1, ERK, FOS, NF_kB, p38, SHH, mTORC1}; level 1 if active inputs are exactly {E2F1, ERK, FOS, NF_kB, p38, SHH, AR_ERG}; level 1 if active inputs are exactly {E2F1, ERK, FOS, NF_kB, p38, SHH, AR_ERG, mTORC1}; level 1 if active inputs are exactly {E2F1, ERK, FOS, NF_kB, p38, SHH, TCF}; level 1 if active inputs are exactly {E2F1, ERK, FOS, NF_kB, p38, SHH, TCF, mTORC1}; level 1 if active inputs are exactly {E2F1, ERK, FOS, NF_kB, p38, SHH, TCF, AR_ERG}; level 1 if active inputs are exactly {E2F1, ERK, FOS, NF_kB, p38, SHH, TCF, AR_ERG, mTORC1}; level 1 if active inputs are exactly {E2F1, ERK, FOS, GLI}; level 1 if active inputs are exactly {E2F1, ERK, FOS, GLI, mTORC1}; level 1 if active inputs are exactly {E2F1, ERK, FOS, GLI, AR_ERG}; level 1 if active inputs are exactly {E2F1, ERK, FOS, GLI, AR_ERG, mTORC1}; level 1 if active inputs are exactly {E2F1, ERK, FOS, GLI, TCF}; level 1 if active inputs are exactly {E2F1, ERK, FOS, GLI, TCF, mTORC1}; level 1 if active inputs are exactly {E2F1, ERK, FOS, GLI, TCF, AR_ERG}; level 1 if active inputs are exactly {E2F1, ERK, FOS, GLI, TCF, AR_ERG, mTORC1}; level 1 if active inputs are exactly {E2F1, ERK, FOS, GLI, SHH}; level 1 if active inputs are exactly {E2F1, ERK, FOS, GLI, SHH, mTORC1}; level 1 if active inputs are exactly {E2F1, ERK, FOS, GLI, SHH, AR_ERG}; level 1 if active inputs are exactly {E2F1, ERK, FOS, GLI, SHH, AR_ERG, mTORC1}; level 1 if active inputs are exactly {E2F1, ERK, FOS, GLI, SHH, TCF}; level 1 if active inputs are exactly {E2F1, ERK, FOS, GLI, SHH, TCF, mTORC1}; level 1 if active inputs are exactly {E2F1, ERK, FOS, GLI, SHH, TCF, AR_ERG}; level 1 if active inputs are exactly {E2F1, ERK, FOS, GLI, SHH, TCF, AR_ERG, mTORC1}; level 1 if active inputs are exactly {E2F1, ERK, FOS, GLI, p38}; level 1 if active inputs are exactly {E2F1, ERK, FOS, GLI, p38, mTORC1}; level 1 if active inputs are exactly {E2F1, ERK, FOS, GLI, p38, AR_ERG}; level 1 if active inputs are exactly {E2F1, ERK, FOS, GLI, p38, AR_ERG, mTORC1}; level 1 if active inputs are exactly {E2F1, ERK, FOS, GLI, p38, TCF}; level 1 if active inputs are exactly {E2F1, ERK, FOS, GLI, p38, TCF, mTORC1}; level 1 if active inputs are exactly {E2F1, ERK, FOS, GLI, p38, TCF, AR_ERG}; level 1 if active inputs are exactly {E2F1, ERK, FOS, GLI, p38, TCF, AR_ERG, mTORC1}; level 1 if active inputs are exactly {E2F1, ERK, FOS, GLI, p38, SHH}; level 1 if active inputs are exactly {E2F1, ERK, FOS, GLI, p38, SHH, mTORC1}; level 1 if active inputs are exactly {E2F1, ERK, FOS, GLI, p38, SHH, AR_ERG}; level 1 if active inputs are exactly {E2F1, ERK, FOS, GLI, p38, SHH, AR_ERG, mTORC1}; level 1 if active inputs are exactly {E2F1, ERK, FOS, GLI, p38, SHH, TCF}; level 1 if active inputs are exactly {E2F1, ERK, FOS, GLI, p38, SHH, TCF, mTORC1}; level 1 if active inputs are exactly {E2F1, ERK, FOS, GLI, p38, SHH, TCF, AR_ERG}; level 1 if active inputs are exactly {E2F1, ERK, FOS, GLI, p38, SHH, TCF, AR_ERG, mTORC1}; level 1 if active inputs are exactly {E2F1, ERK, FOS, GLI, NF_kB}; level 1 if active inputs are exactly {E2F1, ERK, FOS, GLI, NF_kB, mTORC1}; level 1 if active inputs are exactly {E2F1, ERK, FOS, GLI, NF_kB, AR_ERG}; level 1 if active inputs are exactly {E2F1, ERK, FOS, GLI, NF_kB, AR_ERG, mTORC1}; level 1 if active inputs are exactly {E2F1, ERK, FOS, GLI, NF_kB, TCF}; level 1 if active inputs are exactly {E2F1, ERK, FOS, GLI, NF_kB, TCF, mTORC1}; level 1 if active inputs are exactly {E2F1, ERK, FOS, GLI, NF_kB, TCF, AR_ERG}; level 1 if active inputs are exactly {E2F1, ERK, FOS, GLI, NF_kB, TCF, AR_ERG, mTORC1}; level 1 if active inputs are exactly {E2F1, ERK, FOS, GLI, NF_kB, SHH}; level 1 if active inputs are exactly {E2F1, ERK, FOS, GLI, NF_kB, SHH, mTORC1}; level 1 if active inputs are exactly {E2F1, ERK, FOS, GLI, NF_kB, SHH, AR_ERG}; level 1 if active inputs are exactly {E2F1, ERK, FOS, GLI, NF_kB, SHH, AR_ERG, mTORC1}; level 1 if active inputs are exactly {E2F1, ERK, FOS, GLI, NF_kB, SHH, TCF}; level 1 if active inputs are exactly {E2F1, ERK, FOS, GLI, NF_kB, SHH, TCF, mTORC1}; level 1 if active inputs are exactly {E2F1, ERK, FOS, GLI, NF_kB, SHH, TCF, AR_ERG}; level 1 if active inputs are exactly {E2F1, ERK, FOS, GLI, NF_kB, SHH, TCF, AR_ERG, mTORC1}; level 1 if active inputs are exactly {E2F1, ERK, FOS, GLI, NF_kB, p38}; level 1 if active inputs are exactly {E2F1, ERK, FOS, GLI, NF_kB, p38, mTORC1}; level 1 if active inputs are exactly {E2F1, ERK, FOS, GLI, NF_kB, p38, AR_ERG}; level 1 if active inputs are exactly {E2F1, ERK, FOS, GLI, NF_kB, p38, AR_ERG, mTORC1}; level 1 if active inputs are exactly {E2F1, ERK, FOS, GLI, NF_kB, p38, TCF}; level 1 if active inputs are exactly {E2F1, ERK, FOS, GLI, NF_kB, p38, TCF, mTORC1}; level 1 if active inputs are exactly {E2F1, ERK, FOS, GLI, NF_kB, p38, TCF, AR_ERG}; level 1 if active inputs are exactly {E2F1, ERK, FOS, GLI, NF_kB, p38, TCF, AR_ERG, mTORC1}; level 1 if active inputs are exactly {E2F1, ERK, FOS, GLI, NF_kB, p38, SHH}; level 1 if active inputs are exactly {E2F1, ERK, FOS, GLI, NF_kB, p38, SHH, mTORC1}; level 1 if active inputs are exactly {E2F1, ERK, FOS, GLI, NF_kB, p38, SHH, AR_ERG}; level 1 if active inputs are exactly {E2F1, ERK, FOS, GLI, NF_kB, p38, SHH, AR_ERG, mTORC1}; level 1 if active inputs are exactly {E2F1, ERK, FOS, GLI, NF_kB, p38, SHH, TCF}; level 1 if active inputs are exactly {E2F1, ERK, FOS, GLI, NF_kB, p38, SHH, TCF, mTORC1}; level 1 if active inputs are exactly {E2F1, ERK, FOS, GLI, NF_kB, p38, SHH, TCF, AR_ERG}; level 1 if active inputs are exactly {E2F1, ERK, FOS, GLI, NF_kB, p38, SHH, TCF, AR_ERG, mTORC1}; level 1 if active inputs are exactly {E2F1, ERK, FOS, JUN}; level 1 if active inputs are exactly {E2F1, ERK, FOS, JUN, mTORC1}; level 1 if active inputs are exactly {E2F1, ERK, FOS, JUN, AR_ERG}; level 1 if active inputs are exactly {E2F1, ERK, FOS, JUN, AR_ERG, mTORC1}; level 1 if active inputs are exactly {E2F1, ERK, FOS, JUN, TCF}; level 1 if active inputs are exactly {E2F1, ERK, FOS, JUN, TCF, mTORC1}; level 1 if active inputs are exactly {E2F1, ERK, FOS, JUN, TCF, AR_ERG}; level 1 if active inputs are exactly {E2F1, ERK, FOS, JUN, TCF, AR_ERG, mTORC1}; level 1 if active inputs are exactly {E2F1, ERK, FOS, JUN, SHH}; level 1 if active inputs are exactly {E2F1, ERK, FOS, JUN, SHH, mTORC1}; level 1 if active inputs are exactly {E2F1, ERK, FOS, JUN, SHH, AR_ERG}; level 1 if active inputs are exactly {E2F1, ERK, FOS, JUN, SHH, AR_ERG, mTORC1}; level 1 if active inputs are exactly {E2F1, ERK, FOS, JUN, SHH, TCF}; level 1 if active inputs are exactly {E2F1, ERK, FOS, JUN, SHH, TCF, mTORC1}; level 1 if active inputs are exactly {E2F1, ERK, FOS, JUN, SHH, TCF, AR_ERG}; level 1 if active inputs are exactly {E2F1, ERK, FOS, JUN, SHH, TCF, AR_ERG, mTORC1}; level 1 if active inputs are exactly {E2F1, ERK, FOS, JUN, p38}; level 1 if active inputs are exactly {E2F1, ERK, FOS, JUN, p38, mTORC1}; level 1 if active inputs are exactly {E2F1, ERK, FOS, JUN, p38, AR_ERG}; level 1 if active inputs are exactly {E2F1, ERK, FOS, JUN, p38, AR_ERG, mTORC1}; level 1 if active inputs are exactly {E2F1, ERK, FOS, JUN, p38, TCF}; level 1 if active inputs are exactly {E2F1, ERK, FOS, JUN, p38, TCF, mTORC1}; level 1 if active inputs are exactly {E2F1, ERK, FOS, JUN, p38, TCF, AR_ERG}; level 1 if active inputs are exactly {E2F1, ERK, FOS, JUN, p38, TCF, AR_ERG, mTORC1}; level 1 if active inputs are exactly {E2F1, ERK, FOS, JUN, p38, SHH}; level 1 if active inputs are exactly {E2F1, ERK, FOS, JUN, p38, SHH, mTORC1}; level 1 if active inputs are exactly {E2F1, ERK, FOS, JUN, p38, SHH, AR_ERG}; level 1 if active inputs are exactly {E2F1, ERK, FOS, JUN, p38, SHH, AR_ERG, mTORC1}; level 1 if active inputs are exactly {E2F1, ERK, FOS, JUN, p38, SHH, TCF}; level 1 if active inputs are exactly {E2F1, ERK, FOS, JUN, p38, SHH, TCF, mTORC1}; level 1 if active inputs are exactly {E2F1, ERK, FOS, JUN, p38, SHH, TCF, AR_ERG}; level 1 if active inputs are exactly {E2F1, ERK, FOS, JUN, p38, SHH, TCF, AR_ERG, mTORC1}; level 1 if active inputs are exactly {E2F1, ERK, FOS, JUN, NF_kB}; level 1 if active inputs are exactly {E2F1, ERK, FOS, JUN, NF_kB, mTORC1}; level 1 if active inputs are exactly {E2F1, ERK, FOS, JUN, NF_kB, AR_ERG}; level 1 if active inputs are exactly {E2F1, ERK, FOS, JUN, NF_kB, AR_ERG, mTORC1}; level 1 if active inputs are exactly {E2F1, ERK, FOS, JUN, NF_kB, TCF}; level 1 if active inputs are exactly {E2F1, ERK, FOS, JUN, NF_kB, TCF, mTORC1}; level 1 if active inputs are exactly {E2F1, ERK, FOS, JUN, NF_kB, TCF, AR_ERG}; level 1 if active inputs are exactly {E2F1, ERK, FOS, JUN, NF_kB, TCF, AR_ERG, mTORC1}; level 1 if active inputs are exactly {E2F1, ERK, FOS, JUN, NF_kB, SHH}; level 1 if active inputs are exactly {E2F1, ERK, FOS, JUN, NF_kB, SHH, mTORC1}; level 1 if active inputs are exactly {E2F1, ERK, FOS, JUN, NF_kB, SHH, AR_ERG}; level 1 if active inputs are exactly {E2F1, ERK, FOS, JUN, NF_kB, SHH, AR_ERG, mTORC1}; level 1 if active inputs a

This is defaultID (GINsim logical model, repository sybila/biodivine-boolean-models). (part 11 of 16)